Caption: Role of miRNAs in the insulin signaling pathway and resistance (adapted from Abdalla et al., 2020 [] with kind permission of Elsevier).
Paper: The Translational Role of miRNA in Polycystic Ovary Syndrome: From Bench to Bedside—A Systematic Literature Review. Salvatore Giovanni Vitale, et al. Biomedicines. 2022 Aug;10(8):1816. PMC9405312, F3
Pathway figure: Translational Role of miRNA in Polycystic Ovary Syndrome: From Bench to Bedside—A Systematic Literature Review
